CaMK2
Caenorhabditis elegans, iPTMnet

Note: the organism is that of the substrates

Substrates (phosphorylation sites) (1):
- daf-16 (Forkhead box protein O): S319 (UniProt); PMID 23805378
